# (R)-4'-phosphopantothenate:L-cysteine ligase (ATP-utilizing)
KEGG reaction R04230

Equation
ATP + D-4'-Phosphopantothenate + L-Cysteine <=> AMP + Diphosphate + (R)-4'-Phosphopantothenoyl-L-cysteine

Compounds
* ATP (C00002, C10H16N5O13P3)
* Diphosphate (C00013, H4P2O7)
* AMP (C00020, C10H14N5O7P)
* L-Cysteine (C00097, C3H7NO2S)
* D-4'-Phosphopantothenate (C03492, C9H18NO8P)
* (R)-4'-Phosphopantothenoyl-L-cysteine (C04352, C12H23N2O9PS)

Substrate-product pairs
* L-Cysteine / (R)-4'-Phosphopantothenoyl-L-cysteine (RC00064)
* D-4'-Phosphopantothenate / (R)-4'-Phosphopantothenoyl-L-cysteine (RC00090)

Pathways
* Pantothenate and CoA biosynthesis (map00770)
* Metabolic pathways (map01100)
* Biosynthesis of cofactors (map01240)

Modules
* Coenzyme A biosynthesis, pantothenate => CoA (M00120)

Enzymes
* phosphopantothenate---cysteine ligase (ATP) (EC 6.3.2.51)

Orthologs
* phosphopantothenate---cysteine ligase (ATP) (PPCS, COAB, K01922): human PPCS; budding yeast CAB2; Arabidopsis COAB, AT5G02080

Cross-references
* RHEA: 25159

References
* Manoj N et al. Structure of human phosphopantothenoylcysteine synthetase at 2.3 A resolution. Structure 11:927-36 (2003) PMID:12906824
